Possible Homo sapiens genes, matched automatically to the figure's text: BRAF, IGFBP7, MTOR

Caption: The MAPK and PI3K‐AKT‐mTOR signaling pathways. In addition to activating the MAPK signaling pathway, RAS also activates the PI3K‐AKT‐mTOR signaling pathway. The PI3K signaling pathway can also promote metabolism, while the MAPK pathway is more active in cell proliferation. There are several negative feedback regulatory mechanisms in the BRAF mutation MAPK signaling pathway. For example, BRAF secretes IGFBP7, which can suppress the ERK signaling pathway paradoxically and lead to cell senescence and apoptosis. In addition, ERK activates DUSP, which dephosphorylates ERK and inhibits ERK activity
Paper: BRAF mutation and its inhibitors in sarcoma treatment. Haotian Liu, et al. Cancer Med. 2020 Jul;9(14):4881-4896. PMC7367634, F1
Pathway figure: MAPK and PI3K‐AKT‐mTOR signaling pathways
